Data on one enzyme class from the literature (BRENDA)
Natural substrates and products in Klebsiella pneumoniae: oxaloacetate -> ? [Schwarz 1988, Dimroth 1988, Di Bernardino 1996, Dimroth 1992, Dimroth 1993]; oxaloacetate -> ? (Na+ transport coupled to oxaloacetate decarboxylation) [Di Bernardino 1995]; oxaloacetate -> ? (involved in citrate fermentation) [Daekena 1988]; Oxaloacetate -> Pyruvate + CO2 (one Na+ is transported into the periplasm and one H+ is transported into the cytoplasm during the reaction) [Jockel 1999, Jockel 2000a, Jockel 2000b, Schmid 2002]
Substrates and products in Klebsiella pneumoniae: transmembrane transport of Na+ [Schwarz 1988, Dimroth 1988, Di Bernardino 1995, Di Bernardino 1996, Dimroth 1992, Daekena 1988, Dimroth 1993]; Oxaloacetate -> Pyruvate + CO2 [Schwarz 1988, Dimroth 1988, Di Bernardino 1995, Di Bernardino 1996, Dimroth 1992, Daekena 1988, Dimroth 1993, Jockel 2000a, Jockel 2000b, Schmid 2002]; Oxaloacetate -> Pyruvate + CO2 (reaction is catalyzed at low rate by the alpha subunit alone, much higher activity with the complete enzyme) [Jockel 1999]
Cofactors in Klebsiella pneumoniae: biotin (binds to the C-terminal domain of the alpha-subunit) [Jockel 1999, Jockel 2000a, Jockel 2000b, Schmid 2002]
Metals and ions in Klebsiella pneumoniae: Na+ [Schwarz 1988, Dimroth 1988, Di Bernardino 1995, Di Bernardino 1996, Daekena 1988]; Zn2+ (gamma-subunit, involved in carboxytransfer, 0.96 mol/mol enzyme) [Di Bernardino 1995]; Na+ (protects against proteolysis and alcohol inactivation) [Dimroth 1992]; Zn2+ (0.61-0.99 mol/mol enzyme) [Dimroth 1992]; Na+ (stoichiometry with decarboxylation, Na+ transport directly depends on biotin carboxylation/decarboxylation) [Dimroth 1993]; Zn2+ (binds to the gamma subunit) [Jockel 1999, Jockel 2000a, Jockel 2000b]; Na+ (two ions per enzyme required for maximum activity, cooperative binding) [Jockel 2000a]; Na+ (two ions per enzyme required for maximum activity, cooperative binding, 20-50 mM protects against tryptic digestion) [Jockel 2000b]; Zn2+ (binds to the gamma subunit, can not be removed with EDTA or 1,10-phenanthroline) [Schmid 2002]
Inhibitors (-) in Klebsiella pneumoniae: Alcohols [Dimroth 1992]; diethylstilbestrol (95% inhibition at 50 mM) [Dimroth 1992]; Hg2+ (complete inactivation at 1 mM, buffer-dependend, interaction with alpha-subunit) [Dimroth 1992]; KSCN (95% inhibition at 50 mM, completely reversible) [Dimroth 1992]
Specific activity in Klebsiella pneumoniae: activity of reconstituted enzyme and isolated subunits [Di Bernardino 1995]; specific activity for all mutant enzymes [Jockel 2000b]; 45 µmol/min/mg (wild type enzyme) [Jockel 2000b]
Localisation in Klebsiella pneumoniae: membrane [Dimroth 1988]; cytoplasm (isolated alpha-subunits or reconstituted alpha-beta-complexes expressed in Escherichia coli) [Di Bernardino 1996]; membrane (reconstituted gamma-alpha-subunits or whole enzyme expressed in Escherichia coli) [Di Bernardino 1996]; membrane (beta and gamma subunits are integral membrane proteins, alpha subunit is attached to the gamma subunit) [Jockel 1999, Jockel 2000a, Jockel 2000b, Schmid 2002]
Variants in Klebsiella pneumoniae: C87A (slightly increased activity) [Jockel 1999]; C87A/A194C (no effect on activity) [Jockel 1999]; C87A/I198C (no effect on activity) [Jockel 1999]; C87A/L178C (about 50% of activity) [Jockel 1999]; C87A/L7C (no activity) [Jockel 1999]; C87A/P191C (no activity) [Jockel 1999]; C87A/P205C (no effect on activity) [Jockel 1999]; C87A/P205C (only traces of activity) [Jockel 1999]; C87A/S187C (no effect on activity) [Jockel 1999]; C87A/V129C (strongly increased activity) [Jockel 1999]; C87A/Y182C (slightly increased activity) [Jockel 1999]; fusion protein from different domains of the enzyme subunits [Jockel 1999]; D203N (beta subunit, complete loss of activity) [Jockel 2000a, Jockel 2000b]; G337A (beta subunit, complete loss of activity) [Jockel 2000a, Jockel 2000b]; G377A (beta subunit, complete loss of activity) [Jockel 2000a, Jockel 2000b]; G380A (beta subunit, about 30% of activity) [Jockel 2000a, Jockel 2000b]; mutations in the beta subunit do not affect the ability to transfer the carboxyl-group to biotin, but reduce the decarboxylase activity [Jockel 2000a]; N373L (beta subunit, almost complete loss of activity) [Jockel 2000a, Jockel 2000b]; N392L (beta subunit, about 70% of activity) [Jockel 2000a]; R389A (beta subunit, about 10% of activity, significantly decreased Na+ binding) [Jockel 2000a, Jockel 2000b]; R389D (beta subunit, almost complete loss of activity) [Jockel 2000a, Jockel 2000b]; R389K (beta subunit, about 80% of activity, significantly decreased Na+ binding) [Jockel 2000a, Jockel 2000b]; R389L (beta subunit, about 10% of activity, significantly decreased Na+ binding) [Jockel 2000a, Jockel 2000b]; S382A (beta subunit, complete loss of activity) [Jockel 2000a, Jockel 2000b]; S382C (beta subunit, complete loss of activity) [Jockel 2000a, Jockel 2000b]; S382D (beta subunit, about 10% of activity) [Jockel 2000a, Jockel 2000b]; S382E (beta subunit, complete loss of activity) [Jockel 2000a, Jockel 2000b]; S382N (beta subunit, complete loss of activity) [Jockel 2000a, Jockel 2000b]; S382Q (beta subunit, complete loss of activity) [Jockel 2000a, Jockel 2000b]; S382T (beta subunit, about 10% of activity) [Jockel 2000a, Jockel 2000b]; C291E (beta subunit, unstable in the absence of Na+, dissociates into an alpha-gamma subcomplex and the beta subunit) [Jockel 2000b]; Q192L (beta subunit, lower pH optimum than wild type enzyme) [Jockel 2000b]; Y209A (beta subunit, lower pH optimum than wild type enzyme) [Jockel 2000b]; Y229F (beta subunit, completely inactive) [Jockel 2000b]
Variants in Klebsiella pneumoniae: D62A (gamma subunit, Zn2+ content decreased to 35% of the wild type enzyme, roughly 30% of activity) [Schmid 2002]; D63A (gamma subunit, almost no effect on activity) [Schmid 2002]; DELTAH76-P83 (gamma subunit, unable to associate to the alpha subunit, no activity) [Schmid 2002]; DELTAH78-P83 (gamma subunit, unable to associate to the alpha subunit, no activity) [Schmid 2002]; DELTAH82-P83 (gamma subunit, Zn2+ content decreased to 5% of the wild type enzyme, very low activity) [Schmid 2002]; H76A (gamma subunit, almost no effect on activity) [Schmid 2002]; H77A (gamma subunit, Zn2+ content decreased to 10% of the wild type enzyme, very low activity) [Schmid 2002]; H78A (gamma subunit, binding to alpha subunit is lost) [Schmid 2002]; H78A (gamma subunit, unable to associate to the alpha subunit, no activity) [Schmid 2002]
Subunits in Klebsiella pneumoniae: trimer (1 * 63600 + 1 * 34000 + 1 * 12000 alpha,beta,gamma, SDS-PAGE) [Schwarz 1988]; trimer (alpha-subunit also necessary for Na+ transport, spatial arrangement and subunit interactions) [Di Bernardino 1995]; trimer (spatial arrangement of cloned enzyme in Escherichia coli) [Di Bernardino 1996]; trimer (size and ultrastructure) [Daekena 1988]; trimer (alpha, beta, gamma) [Jockel 1999, Jockel 2000a, Jockel 2000b, Schmid 2002]
Molecular weight in Klebsiella pneumoniae: 12000 Da (1 * 63600 + 1 * 34000 + 1 * 12000 alpha,beta,gamma, SDS-PAGE) [Schwarz 1988]; 34000 Da (1 * 63600 + 1 * 34000 + 1 * 12000 alpha,beta,gamma, SDS-PAGE) [Schwarz 1988]; 63600 Da (alpha-subunit, calculated from amino acid sequence) [Schwarz 1988]
pH optimum in Klebsiella pneumoniae: 6.5-7 (wild type enzyme) [Jockel 2000a]; 8.5 (pH-optima above 8.5 found for N373L, R389A, R389L mutant enzymes) [Jockel 2000a]; 5.5 (Q192L and Y209A mutants) [Jockel 2000b]; 6.5-7.5 (wild type enzyme) [Jockel 2000b]
Cloning in Klebsiella pneumoniae: alpha-subunit, expressed in Escherichia coli [Schwarz 1988]; all subunits, expressed in Escherichia coli, alpha-subunit strongly overexpressed from pT7-7 plasmid [Di Bernardino 1995]; expressed in Escherichia coli CC118 [Jockel 1999]; expressed in Escherichia coli DH5alpha [Jockel 2000a]; expressed in Escherichia coli DH5alpha/pSK-GAB [Jockel 2000b]; expression in Escherichia coli, expression of mutant enzymes and domains of the alpha subunit [Schmid 2002]
Purification in Klebsiella pneumoniae: recombinant protein from Escherichia coli [Jockel 2000a, Jockel 2000b]; recombinant enzyme from Escherichia coli [Schmid 2002]
Renaturation in Klebsiella pneumoniae: reconstition of isolated alpha-chains and bacterial membranes containing beta- and gamma-chains [Dimroth 1988]
Reaction and mechanism in Klebsiella aerogenes: oxaloacetate = pyruvate + CO2 (pyruvate + CO2 = oxaloacetae) [Dimroth 1986a, Dimroth 1984]; oxaloacetate = pyruvate + CO2 (not) [Dimroth 1982c]
Natural substrates and products in Klebsiella aerogenes: oxaloacetate -> ? (decarboxylation energy used for active Na+ transport) [Dimroth 1986a, Dimroth 1982b]; oxaloacetate -> ? [Dimroth 1986b, Dimroth 1983, Dimroth 1982a, Dimroth 1982c, Dimroth 1981, Dimroth 1984]; oxaloacetate -> ? (part of citrate fermentation pathway, amount of Na+ transported depends on decarboxylation rate, but decoupling at very high decarboxylation rates, electrochemical gradient equals membrane driving force of 114 mV) [Dimroth 1982b]
Substrates and products in Klebsiella aerogenes: transmembrane transport of Na+ [Dimroth 1986a, Dimroth 1986b, Dimroth 1983, Dimroth 1982a, Dimroth 1982b, Dimroth 1982c, Dimroth 1981, Dimroth 1984]; Oxaloacetate -> Pyruvate + CO2 [Dimroth 1986a, Dimroth 1983, Dimroth 1982a, Dimroth 1982b, Dimroth 1984]; Pyruvate + CO2 -> Oxaloacetate [Dimroth 1986a]; Oxaloacetate -> Pyruvate + CO2 (reaction mechanism) [Dimroth 1986b, Dimroth 1982c]; Oxaloacetate -> Pyruvate + CO2 (stereochemistry) [Dimroth 1981]; Pyruvate + CO2 -> Oxaloacetate (reversal of reaction with whole enzyme by appropriate transmembrane Na+ gradient) [Dimroth 1984]
Cofactors in Klebsiella aerogenes: biotin (about 1 mol bound per alpha-chain) [Dimroth 1986a]; biotin [Dimroth 1983, Dimroth 1982a, Dimroth 1981]; biotin (role in enzyme function) [Dimroth 1982c]
Metals and ions in Klebsiella aerogenes: Na+ (Km: 1 mM) [Dimroth 1986a]; Li+ (Km: 25 mM) [Dimroth 1986b]; Na+ (Km: 1.5 mM) [Dimroth 1986b]; Na+ [Dimroth 1983, Dimroth 1982a, Dimroth 1982b, Dimroth 1982c, Dimroth 1984]; Na+ (Km: 0.78 mM) [Dimroth 1981]
Inhibitors (-) in Klebsiella aerogenes: 2-Oxomalonate [Dimroth 1986a, Dimroth 1981]; Avidin [Dimroth 1986a, Dimroth 1982b]; glyoxylate [Dimroth 1986a, Dimroth 1981]; L-malate [Dimroth 1986a, Dimroth 1981]; oxalate (competitive for oxaloacetate, Ki: 0.0038 mM) [Dimroth 1986a]; 2-Oxomalonate (Ki: 0.06 mM) [Dimroth 1986b]; glyoxylate (Ki: 0.04 mM) [Dimroth 1986b]; oxalate (Ki: 0.0035) [Dimroth 1986b]; pyruvate (product inhibition competitive for oxaloacetate, Ki: 1.3 mM, noncompetitive inhibition for Na+, Ki: 2 mM) [Dimroth 1986b]; citrate (not) [Dimroth 1981]; oxalate (Ki: 0.005 mM) [Dimroth 1981]; p-hydroxymercuribenzoate (70% inhibition at 5 mM) [Dimroth 1981]
Ki in Klebsiella aerogenes: 0.0035 mM for oxalate [Dimroth 1986b]; 0.04 mM for glyoxylate [Dimroth 1986b]; 0.06 mM for 2-Oxomalonate [Dimroth 1986b]; 1.3 mM for pyruvate (product inhibition competitive for oxaloacetate) [Dimroth 1986b]; 0.005 mM for oxalate [Dimroth 1981]
KM in Klebsiella aerogenes: 0.15 mM for oxaloacetate [Dimroth 1986a, Dimroth 1982c, Dimroth 1981]
Specific activity in Klebsiella aerogenes: 46.3 µmol/min/mg [Dimroth 1986a]; 9 µmol/min/mg (alpha-chain, independent of Na+) [Dimroth 1983]
Localisation in Klebsiella aerogenes: membrane [Dimroth 1986a, Dimroth 1986b, Dimroth 1982a, Dimroth 1982b, Dimroth 1982c, Dimroth 1981]; membrane (alpha-subunit is peripheral membrane protein, beta- and gamma-subunits are integral membrane proteins, spatial model) [Dimroth 1983]
Subunits in Klebsiella aerogenes: trimer (1 * 65000 + 1 * 34000 + 1 * 12000 alpha,beta,gamma, SDS-PAGE, subunits carry different functions) [Dimroth 1986a, Dimroth 1983]
Molecular weight in Klebsiella aerogenes: 12000 Da (1 * 65000 + 1 * 34000 + 1 * 12000 alpha,beta,gamma, SDS-PAGE, subunits carry different functions) [Dimroth 1986a, Dimroth 1983]; 34000 Da (1 * 65000 + 1 * 34000 + 1 * 12000 alpha,beta,gamma, SDS-PAGE, subunits carry different functions) [Dimroth 1986a, Dimroth 1983]; 65000 Da (1 * 65000 + 1 * 34000 + 1 * 12000 alpha,beta,gamma, SDS-PAGE, subunits carry different functions) [Dimroth 1986a, Dimroth 1983]
pH optimum in Klebsiella aerogenes: 6.5-7.5 [Dimroth 1986a, Dimroth 1981]
Temperature optimum in Klebsiella aerogenes: 25 °C (enzyme assay at) [Dimroth 1986a]
Thermal stability in Klebsiella aerogenes: 50 °C (only if protected by oxalate) [Dimroth 1986b]; 45 °C (5 min) [Dimroth 1982c]
Stability in Klebsiella aerogenes: very instable, protease-sensitive, 50% loss of activity after 4 min at 4°C [Dimroth 1981]
Purification in Klebsiella aerogenes: alpha-chain [Dimroth 1983]; alpha- and beta-chain [Dimroth 1982a]
Natural substrates and products in Salmonella enterica subsp. enterica serovar Typhimurium: oxaloacetate -> ? (decarboxylation energy used for active Na+ transport) [Wifling 1989]; oxaloacetate -> ? (involved in citrate fermentation) [Wifling 1989]
Substrates and products in Salmonella enterica subsp. enterica serovar Typhimurium: transmembrane transport of Na+ [Wifling 1989]; Oxaloacetate -> Pyruvate + CO2 [Wifling 1989]
Cofactors in Salmonella enterica subsp. enterica serovar Typhimurium: biotin [Wifling 1989]
Metals and ions in Salmonella enterica subsp. enterica serovar Typhimurium: Na+ (activates) [Wifling 1989]
Inhibitors (-) in Salmonella enterica subsp. enterica serovar Typhimurium: Avidin [Wifling 1989]
Specific activity in Salmonella enterica subsp. enterica serovar Typhimurium: 0.3 µmol/min/mg [Wifling 1989]
Subunits in Salmonella enterica subsp. enterica serovar Typhimurium: trimer (1 * 63800 + 1 * 34500 + 1 * 10600, alpha,beta,gamma, SDS-PAGE) [Wifling 1989]
Molecular weight in Salmonella enterica subsp. enterica serovar Typhimurium: 10600 Da (1 * 63800 + 1 * 34500 + 1 * 10600, alpha,beta,gamma, SDS-PAGE) [Wifling 1989]; 34500 Da (1 * 63800 + 1 * 34500 + 1 * 10600, alpha,beta,gamma, SDS-PAGE) [Wifling 1989]; 63800 Da (1 * 63800 + 1 * 34500 + 1 * 10600, alpha,beta,gamma, SDS-PAGE) [Wifling 1989]
Natural substrates and products in Vibrio cholerae serotype O1: oxaloacetate + Na+[side 1] -> pyruvate + CO2 + Na+[side 2] [Inoue 2015]
Metals and ions in Vibrio cholerae serotype O1: Zn2+ (contains zinc) [Inoue 2015]
Post-translational modification in Vibrio cholerae serotype O1: biotinylation [Inoue 2015]
Subunits in Vibrio cholerae serotype O1: x * 65000, SDS-PAGE [Inoue 2015]
Purification in Vibrio cholerae serotype O1: ammonium sulfate precipitation, Ni-NTA resin column chromatography and gel filtration [Inoue 2015]

Enzyme: EC 7.2.4.2: oxaloacetate decarboxylase (Na+ extruding).
BRENDA pathways: gluconeogenesis
KEGG pathways: Pyruvate metabolism
MetaCyc pathways: methylgallate degradation; protocatechuate degradation I (meta-cleavage pathway); syringate degradation
Protein in Klebsiella pneumoniae: studied in [Schwarz 1988, Dimroth 1988, Di Bernardino 1995, Di Bernardino 1996, Dimroth 1992, Daekena 1988, Dimroth 1993, Jockel 1999, Jockel 2000a, Jockel 2000b, Schmid 2002]
Protein in Klebsiella aerogenes: studied in [Dimroth 1986a, Dimroth 1986b, Dimroth 1983, Dimroth 1982a, Dimroth 1982b, Dimroth 1982c, Dimroth 1981, Dimroth 1984]
Protein in Salmonella enterica subsp. enterica serovar Typhimurium: studied in [Wifling 1989]
Protein in Vibrio cholerae serotype O1: studied in [Inoue 2015]
Names used in Vibrio cholerae serotype O1: Oad-alpha (catalytic subunit) [Inoue 2015]; oxaloacetate decarboxylase primary Na+ pump [Inoue 2015]

References:
[Schwarz 1988] Schwarz, E.; Oesterhelt, D.; Reinke, H.; Beyreuther, K.; Dimroth, P. The sodium ion translocating oxalacetate decarboxylase of Klebsiella pneumoniae (1988), J. Biol. Chem., 263, 9640-9645.
[Dimroth 1988] Dimroth, P.; Thomer, A. Dissociation of the sodium-ion translocating oxaloacetate decarboxylase of Klebsiella pneumoniae and reconstitution of the active complex from the isolated subunits (1988), Eur. J. Biochem., 175, 175-180.
[Dimroth 1986a] Dimroth, P. Preparation, characterization, and reconstitution of oxaloacetate decarboxylase from Klebsiella aerogenes, a sodium pump (1986), Methods Enzymol., 125, 530-540.
[Dimroth 1986b] Dimroth, P.; Thomer, A. Kinetic analysis of the reaction mechanism of oxaloacetate decarboxylase from Klebsiella aerogenes (1986), Eur. J. Biochem., 156, 157-162.
[Dimroth 1983] Dimroth, P.; Thomer, A. Subunit composition of oxaloacetate decarboxylase and characterization of the alpha chain as carboxytransferase (1983), Eur. J. Biochem., 137, 107-112.
[Dimroth 1982a] Dimroth, P. Purification of the sodium transport enzyme oxaloacetate decarboxylase by affinity chromatography and avidin sepharose (1982), FEBS Lett., 141, 59-62.
[Dimroth 1982b] Dimroth, P. The generation of an electrochemical gradient of sodium ions upon decarboxylation of oxaloacetate by the membrane-bound and Na+-activated oxaloacetate decarboxylase from Klebsiella aerogenes (1982), Eur. J. Biochem., 121, 443-449.
[Dimroth 1982c] Dimroth, P. The role of biotin and sodium in the decarboxylation of oxaloacetate by the membrane-bound oxaloacetate decarboxylase from Klebsiella aerogenes (1982), Eur. J. Biochem., 121, 435-441.
[Dimroth 1981] Dimroth, P. Characterization of a membrane-bound biotin-containing enzyme: oxaloacetate decarboxylase from Klebsiella aerogenes (1981), Eur. J. Biochem., 115, 353-358.
[Di Bernardino 1995] Di Bernardino, M.; Dimroth, P. Synthesis of the oxaloacetate decarboxylase Na+ pump and its individual subunits in Escherichia coli and analysis of their function (1995), Eur. J. Biochem., 231, 790-801.
[Di Bernardino 1996] Di Bernardino, M.; Hermann, R.; Dimroth, P. Cellular localisation by immunolabelling and transmisssion electron microscopy of oxaloacetate decarboxylase or its individual subunits synthesized in Escherichia coli (1996), FEMS Microbiol. Lett., 136, 31-37.
[Wifling 1989] Wifling, K.; Dimroth, P. Isolation and characterization of oxaloacetate decarboxylase of Salmonella typhimurium, a sodium ion pump (1989), Arch. Microbiol., 152, 584-588.
[Dimroth 1984] Dimroth, P.; Hilpert, W. Carboxylation of pyruvate and acetyl coenzyme A by reversal of the Na+ pumps oxaloacetate decarboxylase and methylmalonyl-CoA decarboxylase (1984), Biochemistry, 23, 5360-5366.
[Dimroth 1992] Dimroth, P.; Thomer, A. The sodium ion pumping oxaloacetate decarboxylase of Klebsiella pneumoniae (1992), FEBS Lett., 300, 67-70.
[Daekena 1988] Daekena, P.; Rohde, M.; Dimroth, P.; Mayer, F. Oxaloacetate decarboxylase from Klebsiella pneumoniae; size and shape of the enzyme, and localization of its prosthetic biotin group by electron microscopic affinity labeling (1988), FEMS Microbiol. Lett., 55, 35-40.
[Dimroth 1993] Dimroth, P.; Thomer, A. On the mechanism of sodium ion translocation by oxaloacetate decarboxylase of Klebsiella pneumoniae (1993), Biochemistry, 32, 1734-1739.
[Jockel 1999] Jockel, P.; Di Berardino, M.; Dimroth, P. Membrane topology of the beta-subunit of the oxaloacetate decarboxylase Na+ pump from Klebsiella pneumoniae (1999), Biochemistry, 38, 13461-13472.
[Jockel 2000a] Jockel, P.; Schmid, M.; Steuber, J.; Dimroth, P. A molecular coupling mechanism for the oxaloacetate decarboxylase Na+ pump as inferred from mutational analysis (2000), Biochemistry, 39, 2307-2315.
[Jockel 2000b] Jockel, P.; Schmid, M.; Choinowski, T.; Dimroth, P. Essential role of tyrosine 229 of the oxaloacetate decarboxylase beta-subunit in the energy coupling mechanism of the Na(+) pump (2000), Biochemistry, 39, 4320-4326.
[Schmid 2002] Schmid, M.; Wild, M.R.; Dahinden, P.; Dimroth, P. Subunit gamma of the oxaloacetate decarboxylase Na(+) pump: interaction with other subunits/domains of the complex and binding site for the Zn(2+) metal ion (2002), Biochemistry, 41, 1285-1292.
[Inoue 2015] Inoue, M.; Li, X. Highly active and stable oxaloacetate decarboxylase Na+ pump complex for structural analysis (2015), Protein Expr. Purif., 115, 34-38 .